EC 2.4.1.318: demethyllactenocin mycarosyltransferase (BRENDA)
Reaction: dTDP-beta-L-mycarose + demethyllactenocin = dTDP + Demethylmacrocin
Class: Transferases > Glycosyltransferases > Hexosyltransferases
Synonyms: mycarosyltransferase, tylC5, tylCV
KEGG pathways: Biosynthesis of 12-, 14- and 16-membered macrolides; Biosynthesis of secondary metabolites
MetaCyc pathways: tylosin biosynthesis

Bate, N.; Butler, A.R.; Smith, I.P.; Cundliffe, E. The mycarose-biosynthetic genes of Streptomyces fradiae, producer of tylosin (2000), Microbiology, 146, 139-146.
Organisms: Streptomyces fradiae, Streptomyces fradiae T59235
Protein: tylCV (Q9XC67) (wild-type strain also known as C373.1) [Streptomyces fradiae, Streptomyces fradiae T59235]
Natural substrates and products: dTDP-beta-L-mycarose + demethyllactenocin -> dTDP + demethylmacrocin (the enzyme participates in the biosynthetic pathway of the macrolide antibiotic tylosin) [Streptomyces fradiae, Streptomyces fradiae T59235]
Substrates and products: dTDP-beta-L-mycarose + demethyllactenocin -> dTDP + demethylmacrocin (dTDP-beta-L-mycarose i.e. dTDP-2,6-dideoxy-3-C-methyl-beta-L-ribo-hexose. demethyllactenocin i.e. [(2R,3R,4E,6E,9R,11R,12S,13S,14R)-12-[[3,6-dideoxy-3-(dimethylamino)-D-glucopyranosyl]oxy]-2-ethyl-14-hydroxy-5,9,13-trimethyl-8,16-dioxo-11-(2-oxoethyl)oxacyclohexadeca-4,6-dien-3-yl]methyl 6-deoxy-D-allopyranoside) [Streptomyces fradiae, Streptomyces fradiae T59235]
Function: physiological function (the enzyme participates in the biosynthetic pathway of the macrolide antibiotic tylosin) [Streptomyces fradiae]
Subunits: x * 30120, calculated from sequence [Streptomyces fradiae]
Molecular weight: 30120 Da (x * 30120, calculated from sequence) [Streptomyces fradiae]
Names used: tylC5 [Streptomyces fradiae]; tylCV [Streptomyces fradiae]

Min, Y.; Lv, H.; Zheng, Y. Fusion PCR-targeted tylCV gene deletion of Streptomyces fradiae for producing desmycosin, the direct precursor of tilmicosin (2007), Process Biochem., 42, 729-733.
Organisms: Streptomyces fradiae
Protein: tylCV (Q9XC67)
Function: physiological function (the disruption of the tylCV gene results in the accumulation of desmycosin, the direct precursor of tilmicosin)
Application: synthesis (the disruption of the tylCV gene results in the accumulation of desmycosin, the direct precursor of tilmicosin. After optimization of the culture conditions, the yield of desmycosin reaches 7.3 g/l in a 5 l jar fermentor)
Names used: mycarosyltransferase; tylCV